Organism: Arabidopsis thaliana
Source: PlantGSEA

Genes (31):
AT1G05575, AT1G10140, AT1G33055, AT1G74840, AT1G75190, AT1G76590, AT2G29300, AT2G31945, AT2G32150, AT2G38820, AT3G03870, AT3G10120, AT3G52070, AT3G59940, AT4G16000, AT5G23350, AT5G24890, AT5G44260, AT5G47390, AT5G51440, ATL8, ERF104, GAT1_2.1, GDPD2, GLYI7,
GRXS13, NAC3, NAC6, RD26, RHA1B, RMA1

Gene set: USADEL_START-NIGHT_SUC_DN
Repressed-group in Start of the extended night >2-fold changes within 30 min after adding 15 mM Suc to C-starved seedlings was extracted from Osuna et al. (2007). (Table II PubmedID:18305208)
Collection: Literature
